ABL interactions with and modifications by ATM and Tip60 in DNA damage response
The Capable ABL: What Is Its Biological Function?. Jean Y. J. Wang. Mol Cell Biol. 2014 Apr;34(7):1188-1197. PMC3993570, F3

ABL interactions with and modifications by ATM and Tip60 in DNA damage response. This model of ABL interactions and modifications is based on four reports (). Ionizing radiation (IR) or chromatin stress (CS) stimulates ABL interactions with ATM and Tip60. A PXXP motif in ATM binds the ABL-SH3 domain () and can thus disrupt the autoinhibitory assembly to activate the ABL kinase (step 1). IR also stimulates ABL interaction with Tip60 () and the tyrosine phosphorylation of Tip60 at Tyr44 () in the N-terminal CHROMO domain (step 2) by ABL. Tyrosine phosphorylation (pY) of Tip60 stimulates its acetylation of ATM and the activation of ATM kinase () (step 3). The activated ATM kinase in turn phosphorylates ABL at Ser465 (pS) () (step 4). Ser465 phosphorylation is required for the acetylation of ABL at Lys921 by Tip60 () (step 5). Because ABL knockout does not interfere with ATM activation, and because the loss of ABL does not cause radiosensitivity, which is the phenotype of ATM loss (), ABL is not an obligatory upstream activator of ATM. A simple linear pathway also cannot accommodate the findings that ATM loss causes radiosensitivity whereas ABL loss reduces the apoptosis response but does not cause radiosensitivity. Instead, these interactions are likely to be designed to alter the covalent modifications of ABL (S465 phosphorylation and K921 acetylation) in the DNA damage response.
